A compound

Properties
* Formula: C10H12N4O5
* Exact mass: 268.0808
* Mol weight: 268.23

Reactions
* 2 this compound + Oxygen <=> 2 5'-Oxoinosine + 2 H2O (R00055, EC 1.1.3.28)
* IMP + H2O <=> this compound + Orthophosphate (R01126, EC 3.1.3.5, 3.1.3.99)
* ATP + this compound <=> ADP + IMP (R01131, EC 2.7.1.73)
* Adenosine + H2O <=> this compound + Ammonia (R01560, EC 3.5.4.4)
* this compound + H2O <=> Hypoxanthine + D-Ribose (R01770, EC 3.2.2.1, 3.2.2.2)
* this compound + Orthophosphate <=> Hypoxanthine + alpha-D-Ribose 1-phosphate (R01863, EC 2.4.2.1, 2.4.2.15)
* this compound + Oxygen <=> 9-Riburonosylhypoxanthine + H2O (R05821, EC 1.1.3.28)
* S-Inosyl-L-homocysteine + H2O <=> this compound + L-Homocysteine (R12588, EC 3.13.1.9)

Pathways
* Purine metabolism (map00230)
* Metabolic pathways (map01100)
* Nucleotide metabolism (map01232)
* ABC transporters (map02010)

Modules
* Adenine ribonucleotide degradation, AMP => Urate (M00958)

Classification
* Glycosides > N-glycosides

This compound is Inosine.
KEGG compound C00294

Comment
* Same as: D00054

Cross-references
* CAS: 58-63-9
* PubChem: 3588
* KNApSAcK: C00019692
* PDB-CCD: NOS[PDBj]
* NIKKAJI: J1.388I
